Organism: Homo sapiens
Source: DisGeNet, disease

Members (3):
- CFC1, GDF1, YES1

Category: Double Outlet Right Ventricle, Subaortic VSD